Organisms with evidence: Corynebacterium glutamicum ATCC 13032, Bacillus subtilis, Escherichia coli str. K-12 substr. MG1655, Methanocaldococcus jannaschii, Arabidopsis thaliana, Halomonas elongata DSM 2581, Vibrio cholerae, Corynebacterium glutamicum, Bacillus licheniformis, Glycine max, Mycobacterium tuberculosis H37Rv, Bordetella pertussis, Haemophilus influenzae Rd KW20, Haemophilus influenzae
Source: MetaCyc

Reaction steps:
1. L-aspartate + ATP => L-aspartyl-4-phosphate + ADP (EC 2.7.2.4)
   enzyme: aspartokinase [Corynebacterium glutamicum], encoded by lysCβ (Cgl0251)
   enzyme: aspartate kinase I [Bacillus subtilis], encoded by dapG (BSU16760); inhibited by meso-diaminopimelate; located in cytosol
   enzyme: aspartate kinase [Escherichia coli], encoded by thrA (b0002); activated by L-homoserine; inhibited by L-threonine (competitive), L-lysine
   enzyme: aspartate kinase [Methanocaldococcus jannaschii], encoded by MJ0571; cofactors: Mg2+; inhibited by L-threonine (competitive)
   enzyme: aspartate kinase [Escherichia coli], encoded by lysC (b4024); inhibited by L-lysine (allosteric), S-(2-aminoethyl)-L-cysteine, L-leucine; located in cytosol
   enzyme: aspartate kinase [Escherichia coli], encoded by metL (b3940); located in cytosol
   enzyme: aspartate kinase [Arabidopsis thaliana], encoded by AK3 (At3g02020)
   enzyme: aspartate kinase II [Bacillus subtilis], encoded by lysCβ (BSU28470); activated by ammonium, K+; inhibited by L-lysine (noncompetitive)
   enzyme: aspartokinase [Halomonas elongata DSM 2581], encoded by lysC (E1V8H0)
   enzyme: aspartate kinase III [Bacillus subtilis], encoded by yclM (BSU03790); activated by L-threonine (allosteric); inhibited by L-lysine (noncompetitive)
2. L-aspartyl-4-phosphate + NADPH + H+ <=> L-aspartate 4-semialdehyde + phosphate + NADP+ (EC 1.2.1.11)
   enzyme: aspartate-semialdehyde dehydrogenase [Methanocaldococcus jannaschii], encoded by asd (MJ0205)
   enzyme: aspartate semialdehyde dehydrogenase [Arabidopsis thaliana], encoded by AT1G14810 (Q8VYI4)
   enzyme: aspartate-β-semialdehyde dehydrogenase [Vibrio cholerae], encoded by asd (VC_2036)
   enzyme: aspartate-semialdehyde dehydrogenase [Halomonas elongata DSM 2581], encoded by asd (E1VB58); inhibited by formaldehyde
   enzyme: aspartate-semialdehyde dehydrogenase [Escherichia coli], encoded by asd (b3433); inhibited by glutathione, boric acid, 5,5'-dithio-bis-2-nitrobenzoate, ammonium, Na+, L-2-amino-4-oxo-5-chloropentanoate (competitive), K+, iodoacetate (noncompetitive), p-hydroxymercuribenzoate (noncompetitive), tris, N-ethylmaleimide (noncompetitive), L-cystine; located in cytosol
   enzyme: aspartate semialdehyde dehydrogenase [Bacillus subtilis], encoded by asd (BSU16750)
3. pyruvate + L-aspartate 4-semialdehyde => (2S,4S)-4-hydroxy-2,3,4,5-tetrahydrodipicolinate + H2O + H+ (EC 4.3.3.7)
   enzyme: 4-hydroxy-tetrahydrodipicolinate synthase [Corynebacterium glutamicum], encoded by dapA (Cgl1971)
   enzyme: 4-hydroxy-tetrahydrodipicolinate synthase [Bacillus licheniformis], encoded by dapA (Q65JG7)
   enzyme: dihydrodipicolinate synthase [Bacillus subtilis], encoded by dapA (BSU16770); located in cytosol
   enzyme: 4-hydroxy-tetrahydrodipicolinate synthase [Escherichia coli], encoded by dapA (b2478); inhibited by 3-bromopyruvate (competitive), succinate semialdehyde (competitive), 2-oxopimelate (irreversible), dipicolinate (competitive), L-lysine (mixed), hydroxypyruvate, S-(2-aminoethyl)-L-cysteine; located in cytosol
   enzyme: 4-hydroxy-tetrahydrodipicolinate synthase, gene not recorded; inhibited by L-lysine (competitive)
   enzyme: 4-hydroxy-tetrahydrodipicolinate synthase [Glycine max], encoded by DapA; located in plastid
4. (2S,4S)-4-hydroxy-2,3,4,5-tetrahydrodipicolinate + NAD(P)H + H+ => (S)-2,3,4,5-tetrahydrodipicolinate + NAD(P)+ + H2O (EC 1.17.1.8)
   enzyme: 4-hydroxy-tetrahydrodipicolinate reductase [Corynebacterium glutamicum], encoded by dapB (Cgl1973)
   enzyme: 4-hydroxy-tetrahydrodipicolinate reductase, gene not recorded; inhibited by dipicolinate (competitive), NADP+
   enzyme: 4-hydroxy-tetrahydrodipicolinate reductase [Bacillus subtilis], encoded by dapB (BSU22490); cofactors: FMN; inhibited by Cu2+, Fe3+, Cd2+, dipicolinate (noncompetitive), o-phenanthroline
   enzyme: 4-hydroxy-tetrahydrodipicolinate reductase [Mycobacterium tuberculosis], encoded by dapB (Rv2773c)
   enzyme: 4-hydroxy-tetrahydrodipicolinate reductase [Escherichia coli], encoded by dapB (b0031); inhibited by NADP+ (competitive); located in cytosol
5. H2O + (S)-2,3,4,5-tetrahydrodipicolinate + succinyl-CoA => N-succinyl-2-amino-6-ketopimelate + coenzyme A (EC 2.3.1.117)
   enzyme: tetrahydrodipicolinate succinylase [Escherichia coli], encoded by dapD (b0166); inhibited by Cu2+, Zn2+, Co2+; located in cytosol
6. N-succinyl-2-amino-6-ketopimelate + L-glutamate <=> N-succinyl-L,L-2,6-diaminopimelate + 2-oxoglutarate (EC 2.6.1.17)
   enzyme: N-succinyldiaminopimelate-aminotransferase [Bordetella pertussis], encoded by dapC (Q9ZEX3); cofactors: pyridoxal 5'-phosphate
   enzyme: N-succinyldiaminopimelate aminotransferase [Escherichia coli], encoded by argD (b3359); cofactors: pyridoxal 5'-phosphate; inhibited by hydroxylamine, 2-oxoglutarate; located in cytosol
   enzyme: N-succinyldiaminopimelate aminotransferase [Escherichia coli], encoded by serC (b0907); cofactors: pyridoxal 5'-phosphate; located in cytosol
7. H2O + N-succinyl-L,L-2,6-diaminopimelate => L,L-diaminopimelate + succinate (EC 3.5.1.18)
   enzyme: succinyl-diaminopimelate desuccinylase [Escherichia coli], encoded by dapE (b2472); cofactors: Zn2+, Co2+; located in cytosol
   enzyme: N-succinyl-L,L-diaminopimelate desuccinylase [Haemophilus influenzae], encoded by dapE (HI_0102); cofactors: Co2+, Zn2+; inhibited by meso-diaminopimelate (competitive), L,L-diaminopimelate (competitive)
8. L,L-diaminopimelate <=> meso-diaminopimelate (EC 5.1.1.7)
   enzyme: diaminopimelate epimerase [Escherichia coli], encoded by dapF (b3809); inhibited by (2R,3R,6S)-3-fluoro-2,6-diaminopimelate (competitive), 2-(4-amino-4-carboxybutyl)aziridine-2-carboxylate (irreversible), (2R,3S,6S)-3-fluoro-2,6-diaminopimelate (competitive), (2S,3S,6S)-3-fluoro-2,6-diaminopimelate (competitive), N-hydroxy DAP (competitive), N-amino DAP, (2R,3S,6S)-2,6-diamino-3-hydroxy-diaminopimelate (competitive), 4-methylene diaminopimelate (noncompetitive), (2S,3R,6S)-2,6-diamino-3-hydroxydiaminopimelate (competitive), (2S,3R,6S)-3-fluoro-2,6-diaminopimelate (competitive), a lanthionine isomer (competitive), 3-chlorodiaminopimelate (competitive); located in cytosol
   enzyme: diaminopimelate epimerase, gene not recorded
   enzyme: diaminopimelate epimerase, gene not recorded; activated by 2,3-bis(sulfanyl)propan-1-ol
   enzyme: diaminopimelate epimerase [Haemophilus influenzae], encoded by dapF
   enzyme: diaminopimelate epimerase [Bacillus subtilis], encoded by dapF
9. meso-diaminopimelate + H+ => L-lysine + CO2 (EC 4.1.1.20)
   enzyme: diaminopimelate decarboxylase [Bacillus subtilis], encoded by lysA (BSU23380); cofactors: pyridoxal 5'-phosphate; inhibited by L-lysine (competitive)
   enzyme: diaminopimelate decarboxylase [Arabidopsis thaliana], encoded by AT3G14390 (At3g14390), AT5G11880 (At5g11880)
   enzyme: diaminopimelate decarboxylase [Escherichia coli], encoded by lysA (b2838); cofactors: pyridoxal 5'-phosphate; activated by 2,3-bis(sulfanyl)propan-1-ol; inhibited by 1,2-diaminopropanoate (competitive), penicillamine, L-lysine, L-glutamate (competitive), L-cystine (competitive), alpha-aminopimelate (competitive); located in cytosol

Genes (22): lysCβ, dapG, thrA, MJ0571, lysC, metL, AK3, yclM, asd, AT1G14810, dapA, DapA, dapB, dapD, dapC, argD, serC, dapE, dapF, lysA, AT3G14390, AT5G11880

Pathway name: L-lysine biosynthesis I

Identifier: DAPLYSINESYN-PWY
Synonyms: L-lysine and L-diaminopimelate biosynthesis
Pathway class: L-lysine Biosynthesis
Part of: superpathway of L-lysine, L-threonine and L-methionine biosynthesis I
Linked pathways: L-aspartate 4-semialdehyde -> L-homoserine biosynthesis
Expected taxonomic range: Bacteria
Key reactions: tetrahydrodipicolinate succinylase
